Curated chemical-gene interactions, Comparative Toxicogenomics Database
Organism: Chilo suppressalis

The compound binds to protein:
- OBP2 (PMID 19523072)

Compound: benzaldehyde (MeSH C032175)
